Organism: Homo sapiens
Source: UniProt tissue, tissue

Members (2):
CCR6, DEFB1

Category: Sperms of asthenozoospermia